Reaction: H+ + NADPH + O2 + Dextromethorphan <-> H2O + NADP+ + 3-Methoxydextrorphanin (SABIO-RK)

Homo sapiens: cholesterol 24-hydroxylase (EC 1.14.14.25), CYP46A1 (Q9Y6A2). Source: Broad substrate specificity of human cytochrome P450 46A1 which initiates cholesterol degradation in the brain (PMID 14640697).
  Dextromethorphan + NADPH + H+ + O2 => NADP+ + H2O + 3-Methoxydextrorphanin; tissue brain; rate law Michaelis-Menten; recombinant; pH 7.2, 37 °C; kcat 0.0002833 mol s^-1 mol^-1, concentration(NADPH) 0.001 M, concentration(unknown compound) 5e-07 M, concentration(Dextromethorphan) 4e-06 M